# ATP2B2 (ATPase plasma membrane Ca2+ transporting 2)

Organism: Homo sapiens
Source: PhosphoSitePlus regulatory sites

Modified sites with a known effect (1):
- T1139 phosphorylation: RGLNRIQtQIRVVKA | domain ATP_Ca_trans_C | function: enzymatic activity, induced | note: effect (activation vs. inhibition) depends on PKC isozyme and lipid associated with ATP2B2 | PMID 1827443

Protein type: Cell development/differentiation; EC 3.6.3.8; Endoplasmic reticulum; Hydrolase; Membrane protein, integral; Membrane protein, multi-pass; Transporter; Transporter, ion channel
UniProt: Q01814
